High-throughput cluster 279
Organism: Saccharomyces cerevisiae S288C
Source: YHTP2008, clusters from affinity purification and mass spectrometry

Subunits:
- DBF20
- MOB1

Related known complex: Dbf2p-Mob1p complex 